GDP-D-alpha-D-lincosamide (cpd46222) in ModelSEED biochemistry

formula C18H29N6O16P2, charge -1, mass 647.405; SMILES C[C@@H](O)[C@@H]([NH3+])[C@H]1O[C@H](OP(=O)([O-])OP(=O)([O-])OC[C@H]2O[C@@H](n3cnc4c(=O)[nH]c(N)nc43)[C@H](O)[C@@H]2O)[C@H](O)[C@@H](O)[C@H]1O; InChIKey JEOJYHIQZARGEY-IFWZHRFOSA-M

MetaCyc CPD-22830

Consumed in:
- GDP-D-alpha-D-lincosamide => GDP-D-alpha-D-octose (rxn59440)
- Ergothioneine + GDP-D-alpha-D-lincosamide => GDP + H+ + ergothioneyl-D-alpha-D-lincosamide (rxn60114)